Caption: Multi-omics for the study of the human gut microbiome in inflammatory bowel disease. Metagenomics involves identifying the bacterial composition and diversity using techniques such as 16S rRNA gene amplicon or shotgun sequencing. This method provides information on the presence or absence of specific genes in the microbiome. Metatranscriptomics focuses on assessing the functionality of the microbiome by analysing gene expression over time using RNA sequencing techniques. Proteomics studies the entire set of proteins that a genome can express in a cell, known as the proteome. Combining metagenomic and metaproteomic data, it is possible to characterise signalling proteins and pathways. Metabolomics explores the metabolome, which consists of metabolites derived from both the host and microorganisms
Paper: The Microbiome in Inflammatory Bowel Disease. Aranzazu Jauregui-Amezaga, et al. J Clin Med. 2024 Aug;13(16). PMC11354561, F3
Pathway figure: Multi-omics for the study of the human gut microbiome in inflammatory bowel disease
